Reaction: a primary alcohol + 2 an oxidized cytochrome c550 = an aldehyde + 2 a reduced cytochrome c550
Not balanced or not checked.

The same reaction in each source database:
- MetaCyc: a primary alcohol + 2 an oxidized cytochrome c550 => an aldehyde + 2 a reduced cytochrome c550 + 2 H+

Names: alcohol dehydrogenase (cytochrome c)
EC numbers: 1.1.2.8 (alcohol dehydrogenase (cytochrome c))
Source identifiers: MetaCyc RXN-11333
MetaNetX MNXR116858
